Thermodynamics of the reactions of guanidinoacetate kinase (EC 2.7.3.1), NIST TECRDB

ATP(aq) + guanidinoacetate(aq) = ADP(aq) + phosphoguanidinoacetate(aq)
  Ellington W.R.; J. Exp. Biol.; 143 177 (1989). Method: NMR and enzymatic assay. Buffer: mercaptoethanol (0.014 mol dm-3) + Hepes (0.050 mol dm-3).
  - K' 29, T 308.15 K, pH 7.25, rating C